Text mining of the figure suggests these Homo sapiens genes: APC, IL2, IL6, IL1B

Caption: Tripterygium ingredients could inhibit multiple pathways, such as the NF-κB pathway, JAK-STAT pathway, and PI3K-mTOR pathway, to regulate the hyperactive as well as pathogenicity biological functions in a various type of cells ( to ). In the initial phase, tripterygium ingredients inhibit the immunological recognition functions of APCs to block the pathogenicity signals which are responsible for activating the lymphocytes. In the secondary stage, tripterygium ingredients could inhibit the humoral immunity and cellular immunity of lymphocytes. Meanwhile, the pro-inflammatory signals are amplified by pro-inflammatory cells, such as macrophages. The pro-inflammatory cells release inflammatory cytokines and chemokines to recruit and activate immune cells (i.e., APCs and T cells), connective tissue cells (i.e., macrophages and FLS) and OCs to infiltrate into the joints. Besides, the pro-inflammatory cells lead to a systemic inflammatory response, further promoting the pathogenicity signals of lymphocytes in central and peripheral immune organs. Tripterygium ingredients prohibit the pro-inflammatory signals, alleviate the infiltration and activation of pathogenicity cells in the joint, and finally interrupt the vicious circle which formed by pro-inflammatory cells and immune cells. In the final stage, tripterygium ingredients relieve the joint damage and bone destruction by mediating the expression of OPG and RANKL. Note: APC, Antigen-presenting cell; ACPA, Anti-citrullinated protein antibodies; FLS, Fibroblast-like synoviocytes; IL, Interleukin; OPG, Osteoprotegerin; RANKL, Receptor activator of nuclear factor-κB ligand; RF, Rheumatoid factor; TCR, T-cell receptor; TNF-α, Tumor necrosis factor-alpha.
Paper: Tripterygium Ingredients for Pathogenicity Cells in Rheumatoid Arthritis. Yujun Tang, et al. Front Pharmacol. 2020;11:583171. PMC7567162, F7
Pathway figure: Tripterygium ingredients could inhibit multiple pathways, such as the NFKB pathway, JAK-STAT pathway, and PI3K-mTOR pathway, to regulate the hyperactive as well as pathogenicity biological functions in a various type of cells ( to )
